# HES1 (hes family bHLH transcription factor 1)

Organism: Homo sapiens
Source: CollecTRI2
Regulator class: DNA-binding transcription factor
Content: signed links from curated resources and from text mining of abstracts (ExTRI2); counts in brackets are statements of an increase or a decrease

Activated targets (65):
- NOTCH3 (notch receptor 3): ExTRI2; PMID 19688092
- SOX10 (SRY-box transcription factor 10): ExTRI2; PMID 16330480
- RUNX2 (RUNX family transcription factor 2): ExTRI2 (5 up, 0 down); PMID 18162173, 16753023, 20628571
- SNAI1 (snail family transcriptional repressor 1): ExTRI2; PMID 33371813
- DMP1 (dentin matrix acidic phosphoprotein 1): ExTRI2; PMID 29331299
- PRDM8 (PR/SET domain 8): ExTRI2; PMID 19050759
- NFKBIA (NFKB inhibitor alpha): ExTRI2; PMID 17098279
- NANOG (Nanog homeobox): ExTRI2 (2 up, 0 down); PMID 28959362, 21495212
- IL33R (interleukin 33 receptor): ExTRI2, Pavlidis2021 (5 up, 0 down); PMID 25733872
- NOTCH1 (notch receptor 1): ExTRI2 (4 up, 1 down); PMID 19688092, 28122586, 10952889, 27753144, 26419617
- MMP9 (matrix metallopeptidase 9): ExTRI2 (5 up, 0 down); PMID 24825862
- ADAMTS5 (ADAM metallopeptidase with thrombospondin type 1 motif 5): ExTRI2, Pavlidis2021 (13 up, 1 down); PMID 25733872, 37171229, 37442513, 19914905
- MMP14 (matrix metallopeptidase 14): ExTRI2; PMID 26650241
- MAPK1 (mitogen-activated protein kinase 1): ExTRI2; PMID 37200191
- REG1A (regenerating family member 1 alpha): ExTRI2; PMID 24342613
- PGK1 (phosphoglycerate kinase 1): ExTRI2; PMID 24878247
- COL1A1 (collagen type I alpha 1 chain): ExTRI2, Pavlidis2021 (2 up, 0 down); PMID 25107895, 25624721
- KIT (KIT proto-oncogene, receptor tyrosine kinase): ExTRI2; PMID 23274689
- UCP1 (uncoupling protein 1): ExTRI2 (2 up, 0 down); PMID 33826782
- AVP (arginine vasopressin): ExTRI2; PMID 21354131
- NOS2 (nitric oxide synthase 2): ExTRI2; PMID 31182110
- GFAP (glial fibrillary acidic protein): ExTRI2 (2 up, 1 down); PMID 28861160, 12666205, 32949667
- VEGFA (vascular endothelial growth factor A): ExTRI2; PMID 37218430, 31424257
- GSK3B (glycogen synthase kinase 3 beta): ExTRI2; PMID 20018178
- DBF4 (DBF4-CDC7 kinase regulatory subunit): TRRUST, DoRothEA_A (2 up, 0 down); PMID 12420215
- IFI27 (interferon alpha inducible protein 27): ExTRI2; PMID 23816696
- SOX2 (SRY-box transcription factor 2): ExTRI2; PMID 28959362
- SLC2A1 (solute carrier family 2 member 1): ExTRI2; PMID 37957183
- SNAI2 (snail family transcriptional repressor 2): ExTRI2 (4 up, 0 down); PMID 33390847
- TP53 (tumor protein p53): ExTRI2 (2 up, 0 down); PMID 14990790
- CDH2 (cadherin 2): ExTRI2 (3 up, 0 down); PMID 25636905, 28928869, 18996108
- NFATC1 (nuclear factor of activated T cells 1): ExTRI2 (2 up, 0 down); PMID 31020651, 27441652
- CCND1 (cyclin D1): ExTRI2 (2 up, 0 down); PMID 17098279, 21743488
- COL1A2 (collagen type I alpha 2 chain): ExTRI2, Pavlidis2021 (4 up, 0 down); PMID 25107895, 25624721
- MMP13 (matrix metallopeptidase 13): ExTRI2, Pavlidis2021 (13 up, 0 down); PMID 25733872, 37442513, 19914905
- ABCB1 (ATP binding cassette subfamily B member 1): ExTRI2; PMID 19340001
- DLL4 (delta like canonical Notch ligand 4): ExTRI2; PMID 20170633, 26786283
- BCL2 (BCL2 apoptosis regulator): ExTRI2; PMID 17098279
- REG3G (regenerating family member 3 gamma): ExTRI2; PMID 24342613
- VIM (vimentin): ExTRI2 (2 up, 0 down); PMID 25636905, 33371813
- JAG1 (jagged canonical Notch ligand 1): ExTRI2 (2 up, 0 down); PMID 37933657, 35512476
- YAP1 (Yes1 associated transcriptional regulator): ExTRI2; PMID 36037042
- LMO1 (LIM domain only 1): ExTRI2; PMID 25522233
- AKT1 (AKT serine/threonine kinase 1): ExTRI2 (2 up, 0 down); PMID 29556333, 27753144, 26308963
- PDGFRB (platelet derived growth factor receptor beta): ExTRI2; PMID 27269414
- FOXP3 (forkhead box P3): ExTRI2, NTNU Curated; PMID 18777163, 34335900
- BMI1 (BMI1 proto-oncogene, polycomb ring finger): ExTRI2 (2 up, 0 down); PMID 37219449
- NGF (nerve growth factor): ExTRI2; PMID 29615468
- PARP1 (poly(ADP-ribose) polymerase 1): ExTRI2 (2 up, 1 down); PMID 21224467, 29922088
- CTNNB1 (catenin beta 1): ExTRI2; PMID 20018178
- TPI1 (triosephosphate isomerase 1): ExTRI2; PMID 24878247
- CD44 (CD44 molecule (IN blood group)): ExTRI2 (2 up, 0 down); PMID 12666205, 28928869
- SNHG7 (small nucleolar RNA host gene 7): ExTRI2; PMID 34631547
- SREBF1 (sterol regulatory element binding transcription factor 1): ExTRI2; PMID 29244870
- SQSTM1 (sequestosome 1): ExTRI2; PMID 27537524
- TWIST1 (twist family bHLH transcription factor 1): ExTRI2; PMID 25636905
- ABCC1 (ATP binding cassette subfamily C member 1 (ABCC1 blood group)): ExTRI2; PMID 28928869
- ABCC2 (ATP binding cassette subfamily C member 2): ExTRI2; PMID 28928869
- STAT3 (signal transducer and activator of transcription 3): ExTRI2; PMID 34925319, 23649667
- FOXD3 (forkhead box D3): ExTRI2; PMID 27012662
- IGF2BP2 (insulin like growth factor 2 mRNA binding protein 2): ExTRI2; PMID 37957183
- CRABP1 (cellular retinoic acid binding protein 1): GOA; PMID 19609448
- PRDM16 (PR/SET domain 16): ExTRI2, GEREDB (2 up, 0 down); PMID 19050759
- SLC2A3 (solute carrier family 2 member 3): ExTRI2; PMID 24878247
- REG3A (regenerating family member 3 alpha): ExTRI2; PMID 24342613

Repressed targets (129):
- ACAN (aggrecan): ExTRI2 (0 up, 2 down); PMID 19914905, 18759300
- ACVRL1 (activin A receptor like type 1): ExTRI2; PMID 37565579
- APOA1 (apolipoprotein A1): ExTRI2 (0 up, 2 down); PMID 25013403
- ASCL1 (achaete-scute family bHLH transcription factor 1): ExTRI2, HTRI, TRRUST, SIGNOR, NTNU Curated, Pavlidis2021, DoRothEA_A (2 up, 64 down); PMID 11054669, 21573214, 9144241, 30030829, 11940670, 11756408, 20506217, 18344989 and 37 more
- ASCL2 (achaete-scute family bHLH transcription factor 2): ExTRI2, NTNU Curated (0 up, 2 down); PMID 18410734
- ATCAY (ATCAY kinesin light chain interacting caytaxin): ExTRI2; PMID 16682003
- ATOH1 (atonal bHLH transcription factor 1): ExTRI2, SIGNOR, GEREDB, NTNU Curated, Pavlidis2021 (1 up, 19 down); PMID 30030829, 11023859, 21987298, 7721778, 11425898, 30540745, 22786753, 23850665 and 3 more
- ATOH7 (atonal bHLH transcription factor 7): ExTRI2 (0 up, 2 down); PMID 29977079, 25100656
- BBC3 (BCL2 binding component 3): ExTRI2, Pavlidis2021 (0 up, 5 down); PMID 25784680, 32173531
- BCL6 (BCL6 transcription repressor): ExTRI2; PMID 37193067
- BGLAP (bone gamma-carboxyglutamate protein): ExTRI2, NTNU Curated (0 up, 8 down); PMID 19670267
- BMPR1A (bone morphogenetic protein receptor type 1A): ExTRI2; PMID 27012662
- BNIP3 (BCL2 interacting protein 3): Pavlidis2021 (0 up, 2 down); PMID 24402046
- CBLN4 (cerebellin 4 precursor): ExTRI2, Pavlidis2021; PMID 25534236
- CCNA2 (cyclin A2): ExTRI2 (0 up, 2 down); PMID 21481105, 21575170
- CCNB1 (cyclin B1): ExTRI2; PMID 21575170
- CCNE1 (cyclin E1): ExTRI2, Pavlidis2021 (0 up, 4 down); PMID 15467735, 21481105, 21575170
- CD4 (CD4 molecule): ExTRI2, TRRUST, GEREDB (0 up, 7 down); PMID 11287612, 9819403
- CDH1 (cadherin 1): ExTRI2 (0 up, 3 down); PMID 25636905, 28928869, 33371813
- CDK2 (cyclin dependent kinase 2): ExTRI2 (0 up, 2 down); PMID 15467735, 21575170
- CDKN1A (cyclin dependent kinase inhibitor 1A): ExTRI2, NTNU Curated (7 up, 10 down); PMID 11809764, 19321451, 19541765, 37200191, 10913198, 26134013, 26092281, 34725165 and 5 more
- CDKN1B (cyclin dependent kinase inhibitor 1B): ExTRI2, GOA, NTNU Curated, Pavlidis2021 (0 up, 22 down); PMID 19609448, 15870295, 19541765, 32957483, 19598246, 22279105, 26380809, 34928956 and 1 more
- CDKN1C (cyclin dependent kinase inhibitor 1C): ExTRI2, NTNU Curated, Pavlidis2021 (0 up, 16 down); PMID 16899237, 19541765, 22705236, 25005473, 33569384, 36037042, 27038038, 22279105
- CEBPA (CCAAT enhancer binding protein alpha): ExTRI2 (0 up, 2 down); PMID 24185616, 18499801
- CFD (complement factor D): ExTRI2, NTNU Curated (0 up, 2 down); PMID 12949072, 15319485
- CLDN1 (claudin 1): ExTRI2 (1 up, 2 down); PMID 28674421
- CNN2 (calponin 2): ExTRI2; PMID 24285540
- CNP (2',3'-cyclic nucleotide 3' phosphodiesterase): ExTRI2; PMID 12666205
- COL2A1 (collagen type II alpha 1 chain): ExTRI2, HTRI, GEREDB (0 up, 3 down); PMID 18759300
- CORO1A (coronin 1A): ExTRI2 (0 up, 3 down); PMID 25005473, 22279105, 21364918
- CTNND2 (catenin delta 2): ExTRI2, TFactS, SIGNOR (0 up, 5 down); PMID 21106062
- CTSD (cathepsin D): ExTRI2 (0 up, 2 down); PMID 32529705
- CXCL1 (C-X-C motif chemokine ligand 1): ExTRI2 (0 up, 2 down); PMID 27322654
- CXCL2 (C-X-C motif chemokine ligand 2): Pavlidis2021; PMID 27322654
- CYLD (CYLD lysine 63 deubiquitinase): ExTRI2 (0 up, 3 down); PMID 20832754, 31182110, 21389783
- DCTN6 (dynactin subunit 6): ExTRI2 (0 up, 6 down); PMID 37662222, 10473767, 15870295, 19541765
- DLK1 (delta like non-canonical Notch ligand 1): ExTRI2; PMID 15060169
- DLL1 (delta like canonical Notch ligand 1): ExTRI2, GEREDB (2 up, 3 down); PMID 19466597, 30227160, 33637744, 20816400, 18400163, 20170633, 22096075, 21716644 and 1 more
- DTX1 (deltex E3 ubiquitin ligase 1): ExTRI2, SIGNOR, Pavlidis2021 (0 up, 10 down); PMID 20208568, 28122586
- DUSP1 (dual specificity phosphatase 1): ExTRI2, NTNU Curated (0 up, 5 down); PMID 22897852, 29048612, 24509876
- DUSP7 (dual specificity phosphatase 7): ExTRI2; PMID 37200191
- E2F1 (E2F transcription factor 1): ExTRI2, TRRUST, TFactS, SIGNOR, NTNU Curated, Pavlidis2021, DoRothEA_A (0 up, 17 down); PMID 15467735, 19891787, 21481105, 21106062
- E2F4 (E2F transcription factor 4): ExTRI2; PMID 21575170
- EZH2 (enhancer of zeste 2 polycomb repressive complex 2 subunit): ExTRI2; PMID 37614965
- FLT1 (fms related receptor tyrosine kinase 1): ExTRI2; PMID 32529705
- FLT3 (fms related receptor tyrosine kinase 3): ExTRI2, SIGNOR, Pavlidis2021 (0 up, 9 down); PMID 25234168
- FOXI1 (forkhead box I1): ExTRI2 (0 up, 2 down); PMID 30514723, 32800756
- FOXL2 (forkhead box L2): ExTRI2; PMID 21730020
- GAA (alpha glucosidase): ExTRI2, NTNU Curated, Pavlidis2021 (2 up, 5 down); PMID 11855828, 11038350, 12065598
- GADD45A (growth arrest and DNA damage inducible alpha): ExTRI2, NTNU Curated (0 up, 4 down); PMID 24894488
- GALC (galactosylceramidase): ExTRI2; PMID 12666205
- GATA1 (GATA binding protein 1): ExTRI2 (1 up, 1 down); PMID 21967505, 15563463
- GATA2 (GATA binding protein 2): ExTRI2, NTNU Curated (0 up, 2 down); PMID 23267012, 33569384
- GDNF (glial cell derived neurotrophic factor): ExTRI2 (0 up, 3 down); PMID 33314792, 28051360
- GLI1 (GLI family zinc finger 1): ExTRI2, HTRI (0 up, 2 down); PMID 21169257, 27422204
- GPR146 (G protein-coupled receptor 146): ExTRI2, Pavlidis2021 (0 up, 2 down); PMID 28464285
- GRIA1 (glutamate ionotropic receptor AMPA type subunit 1): ExTRI2, NTNU Curated (0 up, 4 down); PMID 22302822
- GRM5 (glutamate metabotropic receptor 5): ExTRI2 (0 up, 2 down); PMID 31454988
- HES1 (hes family bHLH transcription factor 1): GOA, NTNU Curated, Pavlidis2021 (0 up, 2 down); PMID 9570134, 19109490
- HES5 (hes family bHLH transcription factor 5): ExTRI2 (0 up, 2 down); PMID 28675662
- HEY1 (hes related family bHLH transcription factor with YRPW motif 1): ExTRI2; PMID 19914905
- HTR1A (5-hydroxytryptamine receptor 1A): ExTRI2, TRRUST, GEREDB, Pavlidis2021 (0 up, 8 down); PMID 18499474, 22826341, 21619616, 18639564
- IBSP (integrin binding sialoprotein): ExTRI2; PMID 37565579
- IDE (insulin degrading enzyme): ExTRI2 (0 up, 2 down); PMID 22036964
- IFNA1 (interferon alpha 1): ExTRI2 (1 up, 3 down); PMID 37071208
- IL12A (interleukin 12A): ExTRI2; PMID 21402701
- IL12B (interleukin 12B): ExTRI2; PMID 18976936
- IL17A (interleukin 17A): ExTRI2 (1 up, 1 down); PMID 21606479, 32454795, 34738458
- IL6 (interleukin 6): ExTRI2, GEREDB, Pavlidis2021 (5 up, 2 down); PMID 18976936, 25733872
- INHBB (inhibin subunit beta B): ExTRI2; PMID 23274689
- INS (insulin): ExTRI2, GEREDB, NTNU Curated (0 up, 3 down); PMID 11549279, 22457355
- INSM1 (INSM transcriptional repressor 1): ExTRI2; PMID 26482608
- ISL1 (ISL LIM homeobox 1): ExTRI2; PMID 28436940
- KDM6B (lysine demethylase 6B): ExTRI2; PMID 35278430
- LDLR (low density lipoprotein receptor): ExTRI2, NTNU Curated (0 up, 2 down); PMID 22913986
- MAP2 (microtubule associated protein 2): ExTRI2, TRRUST, Pavlidis2021 (0 up, 8 down); PMID 19880519, 16916793
- MAP3K12 (mitogen-activated protein kinase kinase kinase 12): ExTRI2; PMID 15060169
- MAPK8 (mitogen-activated protein kinase 8): ExTRI2; PMID 29024000
- MAPK8IP3 (mitogen-activated protein kinase 8 interacting protein 3): ExTRI2; PMID 29024000
- MDM2 (MDM2 proto-oncogene): ExTRI2, NTNU Curated (0 up, 2 down); PMID 14990790
- MEF2C (myocyte enhancer factor 2C): ExTRI2; PMID 34647690
- MIR138-2 (microRNA 138-2): ExTRI2; PMID 36973704
- MIR139 (microRNA 139): ExTRI2; PMID 34512162
- MIR199B (microRNA 199b): Pavlidis2021 (2 up, 0 down); PMID 22411914
- MMP7 (matrix metallopeptidase 7): ExTRI2 (1 up, 2 down); PMID 30662285, 31053533
- MUC5AC (mucin 5AC, oligomeric mucus/gel-forming): ExTRI2, NTNU Curated (0 up, 3 down); PMID 23860410, 36075324, 32678753
- MYC (MYC proto-oncogene, bHLH transcription factor): ExTRI2 (1 up, 1 down); PMID 21481105, 28778566
- MYOD1 (myogenic differentiation 1): ExTRI2, SIGNOR (1 up, 12 down); PMID 10066785, 36995601, 30862660, 31489617, 34793773
- NDRG1 (N-myc downstream regulated 1): ExTRI2; PMID 29385539
- NEUROD1 (neuronal differentiation 1): ExTRI2 (0 up, 2 down); PMID 33762301, 10952889
- NEUROG1 (neurogenin 1): ExTRI2, SIGNOR, NTNU Curated (0 up, 4 down); PMID 30030829, 10804175
- NEUROG2 (neurogenin 2): ExTRI2, SIGNOR, GEREDB (2 up, 8 down); PMID 30030829, 19466597, 25605780, 24865153, 18579678, 20816400, 29899896, 21716644 and 3 more
- NEUROG3 (neurogenin 3): ExTRI2, NTNU Curated (1 up, 9 down); PMID 11334435, 14702043, 19108739, 25245521, 28652000, 17804764, 18394599, 32348926
- NKX2-2 (NK2 homeobox 2): ExTRI2; PMID 12666205
- NOC3L (NOC3 like DNA replication regulator): ExTRI2, SIGNOR (1 up, 6 down); PMID 23611667
- NPAT (nuclear protein, coactivator of histone transcription): Pavlidis2021 (0 up, 2 down); PMID 15467735
- NR3C1 (nuclear receptor subfamily 3 group C member 1): SIGNOR (0 up, 3 down); PMID 19129776
- OLIG1 (oligodendrocyte transcription factor 1): ExTRI2; PMID 12666205
- PAX8 (paired box 8): ExTRI2; PMID 30617614
- PCNA (proliferating cell nuclear antigen): ExTRI2; PMID 11127827
- PDE2A (phosphodiesterase 2A): ExTRI2; PMID 34512162
- PLP1 (proteolipid protein 1): ExTRI2; PMID 12666205
- POU3F2 (POU class 3 homeobox 2): ExTRI2; PMID 26482608
- PPARA (peroxisome proliferator activated receptor alpha): ExTRI2 (0 up, 2 down); PMID 35930845
- PPARG (peroxisome proliferator activated receptor gamma): ExTRI2, SIGNOR (0 up, 13 down); PMID 14614508, 22056382, 33222180, 25817041, 36205127
- PPARGC1A (PPARG coactivator 1 alpha): ExTRI2; PMID 28751525, 36525794, 35837779
- PPP1R15A (protein phosphatase 1 regulatory subunit 15A): ExTRI2 (0 up, 4 down); PMID 29491143
- PRNP (prion protein (Kanno blood group)): ExTRI2, GEREDB (0 up, 2 down); PMID 19756378
- PROS1 (protein S): ExTRI2; PMID 10336252
- PTEN (phosphatase and tensin homolog): ExTRI2, TRRUST, Pavlidis2021 (0 up, 20 down); PMID 18414037, 25344626, 32871474, 35704163, 26452025, 30669546, 28499822, 29048612 and 7 more
- PTF1A (pancreas associated transcription factor 1a): ExTRI2 (1 up, 1 down); PMID 16710472, 22096075
- PTGDS (prostaglandin D2 synthase): ExTRI2, HTRI, TRRUST, SIGNOR, DoRothEA_A (0 up, 8 down); PMID 15743775, 12488457
- RCAN1 (regulator of calcineurin 1): SIGNOR (0 up, 3 down); PMID 15866158
- REST (RE1 silencing transcription factor): GEREDB, NTNU Curated; PMID 16253247
- SCO2 (synthesis of cytochrome C oxidase 2): ExTRI2; PMID 24878247
- SLC16A7 (solute carrier family 16 member 7): ExTRI2; PMID 35263597
- SMARCD1 (SWI/SNF related BAF chromatin remodeling complex subunit D1): ExTRI2; PMID 33190170
- SOX9 (SRY-box transcription factor 9): ExTRI2; PMID 19914905
- SP7 (Sp7 transcription factor): ExTRI2; PMID 37565579
- SPP1 (secreted phosphoprotein 1): ExTRI2, GEREDB (2 up, 5 down); PMID 9108352, 18162173, 28420872, 16195230
- SYT1 (synaptotagmin 1): ExTRI2; PMID 29385539
- TAGLN (transgelin): ExTRI2, NTNU Curated (1 up, 1 down); PMID 17981798
- TIGAR (TP53 induced glycolysis regulatory phosphatase): ExTRI2; PMID 24878247
- TLX3 (T cell leukemia homeobox 3): ExTRI2, NTNU Curated (0 up, 3 down); PMID 21744064
- TXNIP (thioredoxin interacting protein): ExTRI2 (0 up, 5 down); PMID 35640677, 27753144
- VCAM1 (vascular cell adhesion molecule 1): ExTRI2; PMID 18802018
- VDAC1 (voltage dependent anion channel 1): ExTRI2 (0 up, 3 down); PMID 35975741
- VEGFC (vascular endothelial growth factor C): ExTRI2 (1 up, 1 down); PMID 31015298
- WDFY1 (WD repeat and FYVE domain containing 1): ExTRI2 (0 up, 2 down); PMID 31015298

Targets with no sign in the literature, given a negative sign by the database's default rules (19):
- ADAM8 (ADAM metallopeptidase domain 8): ExTRI2; PMID 31640732
- CXCL16 (C-X-C motif chemokine ligand 16): ExTRI2; PMID 35512476
- DNMT3A (DNA methyltransferase 3 alpha): ExTRI2; PMID 37543138
- DNMT3B (DNA methyltransferase 3 beta): ExTRI2; PMID 37543138
- GH1 (growth hormone 1): ExTRI2; PMID 17479231
- GNAS (GNAS complex locus): ExTRI2; PMID 31700895
- HDAC9 (histone deacetylase 9): ExTRI2; PMID 25849484
- LCK (LCK proto-oncogene, Src family tyrosine kinase): ExTRI2; PMID 19688092
- LFNG (LFNG O-fucosylpeptide 3-beta-N-acetylglucosaminyltransferase): ExTRI2; PMID 10704388
- LZTS1 (leucine zipper tumor suppressor 1): ExTRI2; PMID 31239441
- MUC2 (mucin 2, oligomeric mucus/gel-forming): ExTRI2; PMID 20170633
- NPY (neuropeptide Y): ExTRI2; PMID 25245521
- NR1H3 (nuclear receptor subfamily 1 group H member 3): ExTRI2; PMID 14680824
- PHB2 (prohibitin 2): ExTRI2; PMID 29802140
- POMC (proopiomelanocortin): ExTRI2; PMID 25245521
- PTBP3 (polypyrimidine tract binding protein 3): ExTRI2; PMID 32974175
- RRBP1 (ribosome binding protein 1): ExTRI2; PMID 14722248
- SLC5A5 (solute carrier family 5 member 5): ExTRI2; PMID 21364918
- TBX3 (T-box transcription factor 3): ExTRI2; PMID 28205312
